Significant metabolic pathways identified from the analysis under high pressure and low temperature conditions
Metabolic adaptations of Shewanella eurypsychrophilus YLB-09 for survival in the high-pressure environment of the deep sea. Xu Qiu, et al. Front Microbiol. 2024;15(NA). PMC11527400, F6

Significant metabolic pathways identified from the analysis under high pressure and low temperature conditions. Metabolites identified by a comprehensive analysis combining metabolomics and transcriptomics approaches are included in the highlighted pathways. The change trends in metabolite concentrations and gene expressions are shown for further insight
